# Di-n-decyl phthalate
KEGG compound C14505
Also called: Didecyl phthalate; Didecyl 1,2-benzenedicarboxylate

[Properties]
* Formula: C28H46O4
* Exact mass: 446.3396
* Mol weight: 446.6624

[Cross-references]
* CAS: 84-77-5
* PubChem: 17395505
* ChEBI: 34676
* NIKKAJI: J35.437F
